MNXR176256: L-phenylalanine,NADPH:oxygen oxidoreductase (N-hydroxylating)

Reaction: CO2 (MNXM13) + N-benzylformamide (MNXM3065) + H2O (WATER) = H(+) (MNXM1) + N,N-dihydroxy-L-phenylalanine (MNXM2695)
Mass and charge balanced.
Compounds:
- CO2 (MNXM13; chebi:16526), CO2, charge 0, SMILES O=C=O
- N-benzylformamide (MNXM3065; chebi:41117), C8H9NO, charge 0, SMILES O=CNCC1=CC=CC=C1
- H2O (WATER; mnx:WATER), H2O, charge 0, SMILES [H]O[H]
- H(+) (MNXM1; mnx:PROTON), H, charge 1, SMILES [H+]
- N,N-dihydroxy-L-phenylalanine (MNXM2695; chebi:58727), C9H10NO4, charge -1, SMILES O=C([O-])[C@H](CC1=CC=CC=C1)N(O)O

The same reaction in each source database:
- ModelSEED rxn22372 (L-phenylalanine,NADPH:oxygen oxidoreductase (N-hydroxylating); N,N-dihydroxy-L-phenylalanine carboxy-lyase; RXN-12068.c): H+ + N,N-Dihydroxy-L-phenylalanine = H2O + CO2 + N-Benzylformamide
